superpathway of scopolin and esculin biosynthesis

Source: MetaCyc pathway diagram

Processes:
1. phe => ammonium + trans-cinnamate
   catalysed by: EncP; phenylalanine ammonia-lyase; PAL1; phenylalanine/tyrosine ammonia-lyase
2. trans-cinnamate + NADPH + H+ + O2 => NADP+ + H2O + 4-coumarate
   catalysed by: ATC4H [endoplasmic reticulum]
3. 4-coumarate => (E)-2,4-dihydroxycinnamate
4. (E)-2,4-dihydroxycinnamate => (Z)-2,4-dihydroxycinnamate
5. (Z)-2,4-dihydroxycinnamate => umbelliferone
6. umbelliferone => esculetin
7. H2O + esculin => D-glucopyranose + esculetin
   catalysed by: esculetin 6-O-glucosyltransferase (needs or is activated by D-glucono-1,5-lactone) (inhibited by Hg2+); scopolin β-glucosidase [endoplasmic reticulum]
8. esculetin + SAM => SAH + H+ + scopoletin
   catalysed by: esculetin-O-methyltransferase; esculetin 6-O-methyltransferase (meta-methylation) (needs or is activated by scopoletin, 2-mercaptoethanol) (inhibited by p-chloromercuribenzoate, Zn2+, Mn2+, SAH, iodoacetate)
9. H+ + O2 + NADPH + 4-coumarate => NADP+ + H2O + trans-caffeate
   catalysed by: C3H [endoplasmic reticulum]
10. SAM + trans-caffeate => H+ + SAH + ferulate
   catalysed by: phenylpropanoid/flavonoid O-methyltransferase (needs or is activated by Ca2+, Co2+, Zn2+, Mg2+) (inhibited by Cu2+); caffeate 3-O-methyltransferase; COMT; caffeate O-methyltransferase; furaneol O-methyltransferase
11. O2 + ferulate + 2-oxoglutarate => CO2 + (E)-6'-hydroxyferulate + succinate
12. (E)-6'-hydroxyferulate => (Z)-6'-hydroxyferulate
13. (Z)-6'-hydroxyferulate => scopoletin
14. UDP-α-D-glucose + scopoletin => UDP + H+ + scopolin
   catalysed by: UDP-glucose:scopoletin O-β-D-glucosyltransferase

Identifier: PWY-7186
